T-box(Ser) regulon
Leuconostoc mesenteroides subsp. mesenteroides ATCC 8293, RegPrecise 3

Biological process: Amino acid metabolism
Effector: Ser-tRNA
Regulator family: RF00230
Regulog: T-box(Ser) - Lactobacillaceae
Regulator type: RNA regulatory element
Size: 1 genes in 1 operons
Method: comparative genomics reconstruction; positions are relative to the first gene's start codon

Regulated operons:
Operon serS
  Element: CATCAGTTACCATAA... at -248 (score 69.9)
  serS (LEUM_0182): Seryl-tRNA synthetase (EC 6.1.1.11)
